A KEGG ortholog group

[Diseases]
* Hereditary spastic paraplegia (H00266)

[Functional classification]
* KEGG Orthology (KO) > Not Included in Pathway or Brite > Unclassified: metabolism > Enzymes with EC numbers
* Enzymes > 3. Hydrolases > 3.1  Acting on ester bonds > 3.1.1  Carboxylic-ester hydrolases > 3.1.1.118  phospholipid sn-1 acylhydrolase

Name of this ortholog: phospholipase DDHD1
KEGG ortholog K13619
Symbol: DDHD1
EC: 3.1.1.118

[Genes in model organisms]
* Homo sapiens (human): DDHD1
* Mus musculus (house mouse): Ddhd1
* Caenorhabditis elegans (nematode): ipla-1
* Rattus norvegicus (rat): Ddhd1
* Danio rerio (zebrafish): ddhd1a, ddhd1b

[References]
* Higgs HN et al. Cloning of a phosphatidic acid-preferring phospholipase A1 from bovine testis. J Biol Chem 273:5468-77 (1998) PMID:9488669
